Ortholog: large subunit ribosomal protein L27Ae
KEGG ortholog K02900
Symbol: RP-L27Ae, RPL27A

## Pathways
Ribosome (map03010)
Coronavirus disease - COVID-19 (map05171)

## Functional classification
KEGG Orthology (KO) > Brite Hierarchies > Protein families: genetic information processing > Ribosome
Ribosome > Ribosomal proteins > Eukaryotes > Large subunit
Ribosomal proteins [br01610.html] > Ribosomal proteins in prokaryotes and eukaryotes

## Genes in model organisms
Homo sapiens (human): RPL27A
Mus musculus (house mouse): Gm14439, Gm13981, Rpl27a-ps4, Rpl27a
Drosophila melanogaster (fruit fly): RpL27A
Caenorhabditis elegans (nematode): Y37E3.8
Saccharomyces cerevisiae (budding yeast): RPL28
Arabidopsis thaliana (thale cress): AT1G12960, RPL27AB, AT1G70600
Rattus norvegicus (rat): 102547604, Rpl27al9, Rpl27al8, 108351703, Rpl27al2, Rpl27a, Rpl27al1, Rpl27al7, Rpl27al3, Rpl27al5, Rpl27al6
Danio rerio (zebrafish): rpl27a
Schizosaccharomyces pombe (fission yeast): rpl2802, rpl2801
Oryza sativa japonica (Japanese rice): 4328472, 4333083, 4343884

## Cross-references
COG: COG0200
GO: 0022625

## References
Odintsova TI et al. Characterization and analysis of posttranslational modifications of the human large cytoplasmic ribosomal subunit proteins by mass spectrometry and Edman sequencing. J Protein Chem 22:249-58 (2003) doi:10.1023/a:1025068419698
